Organism: Arabidopsis thaliana
Source: PlantRegMap (part 2 of 3)

- AT2G36940: ChIP-seq (seedling)
- AT2G36950, Heavy metal transport/detoxification superfamily protein: ChIP-seq (seedling)
- AT2G37700, Fatty acid hydroxylase superfamily: ChIP-seq (seedling)
- AT2G37950, RING/FYVE/PHD zinc finger superfamily protein: ChIP-seq (seedling)
- AT2G38025, Cysteine proteinases superfamily protein: ChIP-seq (seedling)
- AT2G38780, cytochrome C oxidase subunit: ChIP-seq (seedling)
- AT2G38790, uncharacterized protein: ChIP-seq (seedling)
- AT2G38823, uncharacterized protein: ChIP-seq (seedling)
- AT2G39110, Protein kinase superfamily protein: ChIP-seq (seedling)
- AT2G39280, Ypt/Rab-GAP domain of gyp1p superfamily protein: ChIP-seq (seedling)
- PGP1 (AT2G39290), phosphatidylglycerolphosphate synthase 1: ChIP-seq (seedling)
- CYT1 (AT2G39770), Glucose-1-phosphate adenylyltransferase family protein: ChIP-seq (seedling)
- HOS1 (AT2G39810), ubiquitin-protein ligase: ChIP-seq (seedling)
- ELF4 (AT2G40080), EARLY FLOWERING-like protein (DUF1313): ChIP-seq (seedling)
- DREB2C (AT2G40340), Integrase-type DNA-binding superfamily protein: ChIP-seq (seedling)
- HEME2 (AT2G40490), Uroporphyrinogen decarboxylase: ChIP-seq (seedling)
- AT2G40660, Nucleic acid-binding, OB-fold-like protein: ChIP-seq (seedling)
- AT2G41150, plant/protein: ChIP-seq (seedling)
- AT2G41231, uncharacterized protein: ChIP-seq (seedling)
- AUG1 (AT2G41350), HAUS augmin-like complex subunit: ChIP-seq (seedling)
- AT2G42060, Cysteine/Histidine-rich C1 domain family protein: ChIP-seq (seedling)
- AT2G42110, uncharacterized protein: ChIP-seq (seedling)
- BRIZ1 (AT2G42160), zinc finger (ubiquitin-hydrolase) domain-containing protein: ChIP-seq (seedling)
- AT2G42450, alpha/beta-Hydrolases superfamily protein: ChIP-seq (seedling)
- AT2G42720, FBD, F-box, Skp2-like and Leucine Rich Repeat domains containing protein: ChIP-seq (seedling)
- RLP29 (AT2G42800), receptor like protein 29: ChIP-seq (seedling)
- AT2G42975, myosin-G heavy chain-like protein: ChIP-seq (seedling)
- AT2G43240, Nucleotide-sugar transporter family protein: ChIP-seq (seedling)
- AT2G43490, Ypt/Rab-GAP domain of gyp1p superfamily protein: ChIP-seq (seedling)
- TI1 (AT2G43510), trypsin inhibitor protein 1: ChIP-seq (seedling)
- IQD14 (AT2G43680), IQ-domain 14: ChIP-seq (seedling)
- COS1 (AT2G44050), 6,7-dimethyl-8-ribityllumazine synthase / DMRL synthase / lumazine synthase / riboflavin synthase: ChIP-seq (seedling)
- AT2G44380, Cysteine/Histidine-rich C1 domain family protein: ChIP-seq (seedling)
- AT2G44510, CDK inhibitor P21 binding protein: ChIP-seq (seedling)
- AT2G44710, RNA-binding (RRM/RBD/RNP motifs) family protein: ChIP-seq (seedling)
- AT2G44940, Integrase-type DNA-binding superfamily protein: ChIP-seq (seedling)
- EMB2766 (AT2G45000), structural constituent of nuclear pore: ChIP-seq (seedling)
- AT2G45030, Translation elongation factor EFG/EF2 protein: ChIP-seq (seedling)
- AT2G45710, Zinc-binding ribosomal protein family protein: ChIP-seq (seedling)
- AT2G45910, U-box domain-containing protein kinase family protein: ChIP-seq (seedling)
- AT2G46160, RING/U-box superfamily protein: ChIP-seq (seedling)
- AT2G46290, Transducin/WD40 repeat-like superfamily protein: ChIP-seq (seedling)
- AT2G46300, Late embryogenesis abundant (LEA) hydroxyproline-rich glycoprotein family: ChIP-seq (seedling)
- AT2G46380, extra-large G-like protein, putative (DUF3133): ChIP-seq (seedling)
- AT2G46455, OxaA/YidC-like membrane insertion protein: ChIP-seq (seedling)
- PSI-P (AT2G46820), photosystem I P subunit: ChIP-seq (seedling)
- CCA1 (AT2G46830), circadian clock associated 1: ChIP-seq (seedling)
- IAA20 (AT2G46990), indole-3-acetic acid inducible 20: ChIP-seq (seedling)
- DUF6 (AT2G47230), agenet domain protein (DOMAIN OF UNKNOWN FUNCTION 724 6): ChIP-seq (seedling)
- AT2G47350, HIT zinc finger and PAPA-1-like domain-containing protein: ChIP-seq (seedling)
- AT2G47680, zinc finger (CCCH type) helicase family protein: ChIP-seq (seedling)
- RFI2 (AT2G47700), RING/U-box superfamily protein: ChIP-seq (seedling)
- ALG3 (AT2G47760), asparagine-linked glycosylation 3: ChIP-seq (seedling)
- GPX4 (AT2G48150), glutathione peroxidase 4: ChIP-seq (seedling)
- PTB1 (AT3G01150), polypyrimidine tract-binding protein 1: ChIP-seq (seedling)
- AT3G01190, Peroxidase superfamily protein: ChIP-seq (seedling)
- AT3G01380, sulfatase and phosphatidylinositolglycan class N domain-containing protein: ChIP-seq (seedling)
- AT3G01580, Tetratricopeptide repeat (TPR)-like superfamily protein: ChIP-seq (seedling)
- AT3G01590, Galactose mutarotase-like superfamily protein: ChIP-seq (seedling)
- GLCAK (AT3G01640), glucuronokinase G: ChIP-seq (seedling)
- AT3G01660, S-adenosyl-L-methionine-dependent methyltransferases superfamily protein: ChIP-seq (seedling)
- AT3G01820, P-loop containing nucleoside triphosphate hydrolases superfamily protein: ChIP-seq (seedling)
- WRKY45 (AT3G01970), WRKY DNA-binding protein 45: ChIP-seq (seedling)
- AT3G02080, Ribosomal protein S19e family protein: ChIP-seq (seedling)
- MPPBETA (AT3G02090), Insulinase (Peptidase family M16) protein: ChIP-seq (seedling)
- AT3G02160, Bromodomain transcription factor: ChIP-seq (seedling)
- AT3G02820, zinc knuckle (CCHC-type) family protein: ChIP-seq (seedling)
- ZFN1 (AT3G02830), zinc finger protein 1: ChIP-seq (seedling)
- AT3G03130, lisH domain-like protein: ChIP-seq (seedling)
- AT3G03240, alpha/beta-Hydrolases superfamily protein: ChIP-seq (seedling)
- UGP1 (AT3G03250), UDP-GLUCOSE PYROPHOSPHORYLASE 1: ChIP-seq (seedling)
- AT3G03270, Adenine nucleotide alpha hydrolases-like superfamily protein: ChIP-seq (seedling)
- AT3G03456: ChIP-seq (seedling)
- AT3G03560, uncharacterized protein: ChIP-seq (seedling)
- AT3G03570, signal transducer, putative (DUF3550/UPF0682): ChIP-seq (seedling)
- APRL5 (AT3G03860), APR-like 5: ChIP-seq (seedling)
- EMB3119 (AT3G04790), Ribose 5-phosphate isomerase, type A protein: ChIP-seq (seedling)
- ACP1 (AT3G05020), acyl carrier protein 1: ChIP-seq (seedling)
- AT3G05180, GDSL-like Lipase/Acylhydrolase superfamily protein: ChIP-seq (seedling)
- AT3G05410, Photosystem II reaction center PsbP family protein: ChIP-seq (seedling)
- AT3G06280, F-box associated ubiquitination effector family protein: ChIP-seq (seedling)
- AT3G06660, PAPA-1-like family protein / zinc finger (HIT type) family protein: ChIP-seq (seedling)
- AT3G06880, Transducin/WD40 repeat-like superfamily protein: ChIP-seq (seedling)
- AT3G06990, Cysteine/Histidine-rich C1 domain family protein: ChIP-seq (seedling)
- NSN1 (AT3G07050), GTP-binding family protein: ChIP-seq (seedling)
- emb1974 (AT3G07060), NHL domain-containing protein: ChIP-seq (seedling)
- AT3G07150, amino acid-ligase: ChIP-seq (seedling)
- AT3G07190, B-cell receptor-associated protein 31-like protein: ChIP-seq (seedling)
- p24beta2 (AT3G07680), emp24/gp25L/p24 family/GOLD family protein: ChIP-seq (seedling)
- AT3G07850, Pectin lyase-like superfamily protein: ChIP-seq (seedling)
- AT3G07860, Ubiquitin-like superfamily protein: ChIP-seq (seedling)
- AT3G07950, rhomboid protein-like protein: ChIP-seq (seedling)
- AT3G08840, D-alanine-D-alanine ligase family: ChIP-seq (seedling)
- AT3G08930, LMBR1-like membrane protein: ChIP-seq (seedling)
- AT3G09030, BTB/POZ domain-containing protein: ChIP-seq (seedling)
- AT3G09060, Pentatricopeptide repeat (PPR) superfamily protein: ChIP-seq (seedling)
- DEX1 (AT3G09090), defective in exine formation protein (DEX1): ChIP-seq (seedling)
- AT3G09320, DHHC-type zinc finger family protein: ChIP-seq (seedling)
- AT3G09430, peptide transporter family protein: ChIP-seq (seedling)
- AT3G09490, Tetratricopeptide repeat (TPR)-like superfamily protein: ChIP-seq (seedling)
- AT3G09830, Protein kinase superfamily protein: ChIP-seq (seedling)
- AT3G10860, Cytochrome b-c1 complex, subunit 8 protein: ChIP-seq (seedling)
- LBD21 (AT3G11090), LOB domain-containing protein 21: ChIP-seq (seedling)
- AT3G11100, sequence-specific DNA binding transcription factor: ChIP-seq (seedling)
- AT3G11640, uncharacterized protein: ChIP-seq (seedling)
- DGD1 (AT3G11670), UDP-Glycosyltransferase superfamily protein: ChIP-seq (seedling)
- AT3G11810, uncharacterized protein: ChIP-seq (seedling)
- HST (AT3G11945), homogentisate prenyltransferase: ChIP-seq (seedling)
- RGTB2 (AT3G12070), RAB geranylgeranyl transferase beta subunit 2: ChIP-seq (seedling)
- emb2738 (AT3G12080), GTP-binding family protein: ChIP-seq (seedling)
- FLR1 (AT3G12145), Leucine-rich repeat (LRR) family protein: ChIP-seq (seedling)
- TGA6 (AT3G12250), TGACG motif-binding factor 6: ChIP-seq (seedling)
- PRMT3 (AT3G12270), protein arginine methyltransferase 3: ChIP-seq (seedling)
- AT3G12350, F-box family protein: ChIP-seq (seedling)
- AT3G12470, Polynucleotidyl transferase, ribonuclease H-like superfamily protein: ChIP-seq (seedling)
- ALIS1 (AT3G12740), ALA-interacting subunit 1: ChIP-seq (seedling)
- AT3G12830, SAUR-like auxin-responsive protein family: ChIP-seq (seedling)
- AT3G12870, uncharacterized protein: ChIP-seq (seedling)
- AT3G12880, Plant invertase/pectin methylesterase inhibitor superfamily protein: ChIP-seq (seedling)
- AT3G12910, NAC (No Apical Meristem) domain transcriptional regulator superfamily protein: ChIP-seq (seedling)
- AT3G12950, Trypsin family protein: ChIP-seq (seedling)
- AT3G13175, uncharacterized protein: ChIP-seq (seedling)
- AT3G13225, WW domain-containing protein: ChIP-seq (seedling)
- VCS (AT3G13300), Transducin/WD40 repeat-like superfamily protein: ChIP-seq (seedling)
- AT3G13435, uncharacterized protein: ChIP-seq (seedling)
- AT3G13480, nuclear polyadenylated RNA-binding protein: ChIP-seq (seedling)
- FUS9 (AT3G13550), Ubiquitin-conjugating enzyme family protein: ChIP-seq (seedling)
- AT3G13930, Dihydrolipoamide acetyltransferase, long form protein: ChIP-seq (seedling)
- AT3G13980, SKI/DACH domain protein: ChIP-seq (seedling)
- LSM1B (AT3G14080), Small nuclear ribonucleoprotein family protein: ChIP-seq (seedling)
- AT3G14160, 2-oxoglutarate-dependent dioxygenase family protein: ChIP-seq (seedling)
- AT3G14380, Uncharacterized protein family (UPF0497): ChIP-seq (seedling)
- AT3G14395, uncharacterized protein: ChIP-seq (seedling)
- CYP72A15 (AT3G14690), cytochrome P450, family 72, subfamily A, polypeptide 15: ChIP-seq (seedling)
- AT3G14920, Peptide-N4-(N-acetyl-beta-glucosaminyl)asparagine amidase A protein: ChIP-seq (seedling)
- AT3G15010, RNA-binding (RRM/RBD/RNP motifs) family protein: ChIP-seq (seedling)
- RABA1g (AT3G15060), RAB GTPase homolog A1G: ChIP-seq (seedling)
- SDE5 (AT3G15390), silencing defective 5: ChIP-seq (seedling)
- AT3G15640, Rubredoxin-like superfamily protein: ChIP-seq (seedling)
- MBD11 (AT3G15790), methyl-CPG-binding domain 11: ChIP-seq (seedling)
- PIFI (AT3G15840), post-illumination chlorophyll fluorescence increase: ChIP-seq (seedling)
- EMB2083 (AT3G16290), AAA-type ATPase family protein: ChIP-seq (seedling)
- AT3G16990, heme oxygenase-like, multi-helical: ChIP-seq (seedling)
- UPL6 (AT3G17205), ubiquitin protein ligase 6: ChIP-seq (seedling)
- mtLPD2 (AT3G17240), lipoamide dehydrogenase 2: ChIP-seq (seedling)
- AT3G17410, Protein kinase superfamily protein: ChIP-seq (seedling)
- AT3G17740, uncharacterized protein: ChIP-seq (seedling)
- AT3G17900, heat-inducible transcription repressor: ChIP-seq (seedling)
- AT3G17920, Outer arm dynein light chain 1 protein: ChIP-seq (seedling)
- AT3G18560, uncharacterized protein: ChIP-seq (seedling)
- LPAT5 (AT3G18850), lysophosphatidyl acyltransferase 5: ChIP-seq (seedling)
- AT3G18860, transducin family protein / WD-40 repeat family protein: ChIP-seq (seedling)
- VRN1 (AT3G18990), AP2/B3-like transcriptional factor family protein: ChIP-seq (seedling)
- AT3G19300, Protein kinase superfamily protein: ChIP-seq (seedling)
- AT3G19360, Zinc finger (CCCH-type) family protein: ChIP-seq (seedling)
- AT3G19540, glutamyl-tRNA (Gln) amidotransferase subunit A (DUF620): ChIP-seq (seedling)
- CYP705A19 (AT3G20100), cytochrome P450, family 705, subfamily A, polypeptide 19: ChIP-seq (seedling)
- AT3G20280, RING/FYVE/PHD zinc finger superfamily protein: ChIP-seq (seedling)
- PAP18 (AT3G20500), purple acid phosphatase 18: ChIP-seq (seedling)
- NDR1 (AT3G20600), Late embryogenesis abundant (LEA) hydroxyproline-rich glycoprotein family: ChIP-seq (seedling)
- CYP705A33 (AT3G20960), cytochrome P450, family 705, subfamily A, polypeptide 33: ChIP-seq (seedling)
- 4CL5 (AT3G21230), 4-coumarate:CoA ligase 5: ChIP-seq (seedling)
- UBP7 (AT3G21280), ubiquitin carboxyl-terminal hydrolase: ChIP-seq (seedling)
- AT3G21300, RNA methyltransferase family protein: ChIP-seq (seedling)
- AT3G21351, uncharacterized protein: ChIP-seq (seedling)
- ALY3 (AT3G21430), DNA binding protein: ChIP-seq (seedling)
- UGT84A2 (AT3G21560), UDP-Glycosyltransferase superfamily protein: ChIP-seq (seedling)
- ICL (AT3G21720), isocitrate lyase: ChIP-seq (seedling)
- AT3G21790, UDP-Glycosyltransferase superfamily protein: ChIP-seq (seedling)
- IGPD (AT3G22425), imidazoleglycerol-phosphate dehydratase: ChIP-seq (seedling)
- PKP-ALPHA (AT3G22960), Pyruvate kinase family protein: ChIP-seq (seedling)
- AT3G23060, RING/U-box superfamily protein: ChIP-seq (seedling)
- FIB4 (AT3G23400), Plastid-lipid associated protein PAP / fibrillin family protein: ChIP-seq (seedling)
- AT3G23570, alpha/beta-Hydrolases superfamily protein: ChIP-seq (seedling)
- RNR2A (AT3G23580), ribonucleotide reductase 2A: ChIP-seq (seedling)
- AT3G23633, F-box associated ubiquitination effector family protein: ChIP-seq (seedling)
- Tic22-III (AT3G23710), Tic22-like family protein: ChIP-seq (seedling)
- SBP3 (AT3G23800), selenium-binding protein 3: ChIP-seq (seedling)
- AT3G24150, uncharacterized protein: ChIP-seq (seedling)
- AT3G24670, Pectin lyase-like superfamily protein: ChIP-seq (seedling)
- AT3G25940, TFIIB zinc-binding protein: ChIP-seq (seedling)
- RGS1 (AT3G26090), REGULATOR OF G-PROTEIN SIGNALING 1: ChIP-seq (seedling)
- AT3G26550, Cysteine/Histidine-rich C1 domain family protein: ChIP-seq (seedling)
- AT3G26616, uncharacterized protein: ChIP-seq (seedling)
- ERF1-3 (AT3G26618), eukaryotic release factor 1-3: ChIP-seq (seedling)
- LWD2 (AT3G26640), Transducin/WD40 repeat-like superfamily protein: ChIP-seq (seedling)
- ARP2 (AT3G27000), actin related protein 2: ChIP-seq (seedling)
- GHS1 (AT3G27160), Ribosomal protein S21 family protein: ChIP-seq (seedling)
- AT3G27420, bromodomain testis-specific protein: ChIP-seq (seedling)
- UKL5 (AT3G27440), uridine kinase-like 5: ChIP-seq (seedling)
- ATPK7 (AT3G27580), Protein kinase superfamily protein: ChIP-seq (seedling)
- EMB3123 (AT3G27750), PPR containing protein: ChIP-seq (seedling)
- RPL12-C (AT3G27850), ribosomal protein L12-C: ChIP-seq (seedling)
- AT3G28200, Peroxidase superfamily protein: ChIP-seq (seedling)
- AT3G28420, Putative membrane lipoprotein: ChIP-seq (seedling)
- CM1 (AT3G29200), chorismate mutase 1: ChIP-seq (seedling)
- AT3G29330, zinc finger RNA-binding-like protein: ChIP-seq (seedling)
- AT3G29580, MATH domain/coiled-coil protein: ChIP-seq (seedling)
- AT3G43430, RING/U-box superfamily protein: ChIP-seq (seedling)
- AT3G44050, P-loop containing nucleoside triphosphate hydrolases superfamily protein: ChIP-seq (seedling)
- AT3G44610, Protein kinase superfamily protein: ChIP-seq (seedling)
- AT3G44850, Protein kinase superfamily protein: ChIP-seq (seedling)
- AT3G45050, uncharacterized protein: ChIP-seq (seedling)
- AT3G45190, SIT4 phosphatase-associated family protein: ChIP-seq (seedling)
- AT3G45620, Transducin/WD40 repeat-like superfamily protein: ChIP-seq (seedling)
- AT3G45638, ncRNA: ChIP-seq (seedling)
- MPK3 (AT3G45640), mitogen-activated protein kinase 3: ChIP-seq (seedling)
- AT3G45710, Major facilitator superfamily protein: ChIP-seq (seedling)
- HTB11 (AT3G46030), Histone superfamily protein: ChIP-seq (seedling)
- RPS15AD (AT3G46040), ribosomal protein S15A D: ChIP-seq (seedling)
- AT3G46490, 2-oxoglutarate (2OG) and Fe(II)-dependent oxygenase superfamily protein: ChIP-seq (seedling)
- RPP13 (AT3G46530), NB-ARC domain-containing disease resistance protein: ChIP-seq (seedling)
- AT3G46700, UDP-Glycosyltransferase superfamily protein: ChIP-seq (seedling)
- AT3G46770, AP2/B3-like transcriptional factor family protein: ChIP-seq (seedling)
- AT3G47020, F-box and associated interaction domains-containing protein: ChIP-seq (seedling)
- AT3G47250, transmembrane protein, putative (DUF247): ChIP-seq (seedling)
- AT3G48070, RING/U-box superfamily protein: ChIP-seq (seedling)
- APC8 (AT3G48150), anaphase-promoting complex subunit 8: ChIP-seq (seedling)
- PIMT1 (AT3G48330), protein-l-isoaspartate methyltransferase 1: ChIP-seq (seedling)
- AT3G48400, Cysteine/Histidine-rich C1 domain family protein: ChIP-seq (seedling)
- EMB2423 (AT3G48470), embryo defective 2423: ChIP-seq (seedling)
- AT3G48540, Cytidine/deoxycytidylate deaminase family protein: ChIP-seq (seedling)
- AT3G48940, Remorin family protein: ChIP-seq (seedling)
- AT3G49410, Transcription factor IIIC, subunit 5: ChIP-seq (seedling)
- BCAT3 (AT3G49680), branched-chain aminotransferase 3: ChIP-seq (seedling)
- AT3G49950, GRAS family transcription factor: ChIP-seq (seedling)
- AT3G50130, transmembrane protein, putative (DUF247): ChIP-seq (seedling)
- AT3G50190, transmembrane protein, putative (DUF247): ChIP-seq (seedling)
- AT3G50370, uncharacterized protein: ChIP-seq (seedling)
- HR3 (AT3G50470), homolog of RPW8 3: ChIP-seq (seedling)
- AT3G50682: ChIP-seq (seedling)
- AT3G51010, protein translocase subunit: ChIP-seq (seedling)
- AT3G51171, F-box and associated interaction domains-containing protein: ChIP-seq (seedling)
- AT3G51280, Tetratricopeptide repeat (TPR)-like superfamily protein: ChIP-seq (seedling)
- AT3G51650, stress response NST1-like protein: ChIP-seq (seedling)
- CPK13 (AT3G51850), calcium-dependent protein kinase 13: ChIP-seq (seedling)
- AT3G51890, Clathrin light chain protein: ChIP-seq (seedling)
- BZIP24 (AT3G51960), basic leucine zipper 24: ChIP-seq (seedling)
- AT3G52050, 5'-3' exonuclease family protein: ChIP-seq (seedling)
- AT3G52110, interferon-activable protein: ChIP-seq (seedling)
- AT3G52120, SWAP (Suppressor-of-White-APricot)/surp domain-containing protein / D111/G-patch domain-containing protein: ChIP-seq (seedling)
- AT3G52220, leukocyte immunoglobulin-like receptor family A protein: ChIP-seq (seedling)
- AT3G52302: ChIP-seq (seedling)
- SYP122 (AT3G52400), syntaxin of plants 122: ChIP-seq (seedling)
- AT3G52670, miscRNA: ChIP-seq (seedling)
- AT3G52905, Polynucleotidyl transferase, ribonuclease H-like superfamily protein: ChIP-seq (seedling)
- FBA8 (AT3G52930), Aldolase superfamily protein: ChIP-seq (seedling)
- AT3G52960, Thioredoxin superfamily protein: ChIP-seq (seedling)
- CYP76G1 (AT3G52970), cytochrome P450, family 76, subfamily G, polypeptide 1: ChIP-seq (seedling)
- AT3G53010, carbohydrate esterase, putative (DUF303): ChIP-seq (seedling)
- STV1 (AT3G53020), Ribosomal protein L24e family protein: ChIP-seq (seedling)
- UGT73D1 (AT3G53150), UDP-glucosyl transferase 73D1: ChIP-seq (seedling)
- AT3G53640, Protein kinase superfamily protein: ChIP-seq (seedling)
- AT3G53650, Histone superfamily protein: ChIP-seq (seedling)
- AT3G53668: ChIP-seq (seedling)
- AT3G53670, uncharacterized protein: ChIP-seq (seedling)
- AT3G53690, RING/U-box superfamily protein: ChIP-seq (seedling)
- MEE40 (AT3G53700), Pentatricopeptide repeat (PPR) superfamily protein: ChIP-seq (seedling)
- Fes1B (AT3G53800): ChIP-seq (seedling)
- AT3G53810, Concanavalin A-like lectin protein kinase family protein: ChIP-seq (seedling)
- AT3G53870, Ribosomal protein S3 family protein: ChIP-seq (seedling)
- AT3G54290, hemerythrin HHE cation-binding domain protein: ChIP-seq (seedling)
- PUB14 (AT3G54850), plant U-box 14: ChIP-seq (seedling)
- PDIL1-3 (AT3G54960), PDI-like 1-3: ChIP-seq (seedling)
- SMZ (AT3G54990), Integrase-type DNA-binding superfamily protein: ChIP-seq (seedling)
- AT3G55240, Plant protein 1589 of unknown function: ChIP-seq (seedling)
- HEXO1 (AT3G55260), beta-hexosaminidase 1: ChIP-seq (seedling)
- AT3G55310, NAD(P)-binding Rossmann-fold superfamily protein: ChIP-seq (seedling)
- UGP3 (AT3G56040), UDP-glucose pyrophosphorylase 3: ChIP-seq (seedling)
- AT3G56430, import inner membrane translocase subunit: ChIP-seq (seedling)
- CYP94D2 (AT3G56630), cytochrome P450, family 94, subfamily D, polypeptide 2: ChIP-seq (seedling)
- PPD6 (AT3G56650), thylakoid lumenal protein (Mog1/PsbP/DUF1795-like photosystem II reaction center PsbP family protein): ChIP-seq (seedling)
- AT3G56870, uncharacterized protein: ChIP-seq (seedling)
- AT3G56900, Transducin/WD40 repeat-like superfamily protein: ChIP-seq (seedling)
- NRPE5 (AT3G57080), Eukaryotic rpb5 RNA polymerase subunit family protein: ChIP-seq (seedling)
- SDP1-LIKE (AT3G57140), sugar-dependent 1-like protein: ChIP-seq (seedling)
- BPG2 (AT3G57180), P-loop containing nucleoside triphosphate hydrolases superfamily protein: ChIP-seq (seedling)
- PrfB3 (AT3G57190), peptide chain release factor: ChIP-seq (seedling)
- AT3G57480, zinc finger (C2H2 type, AN1-like) family protein: ChIP-seq (seedling)
- AT3G57570, ARM repeat superfamily protein: ChIP-seq (seedling)
- AT3G57590, F-box and associated interaction domains-containing protein: ChIP-seq (seedling)
- AT3G57950, cotton fiber protein: ChIP-seq (seedling)
- PDCB5 (AT3G58100), plasmodesmata callose-binding protein 5: ChIP-seq (seedling)
- AT3G58110, uncharacterized protein: ChIP-seq (seedling)
- AT3G58540, uncharacterized protein: ChIP-seq (seedling)
- AT3G58690, Protein kinase superfamily protein: ChIP-seq (seedling)
- AT3G58700, Ribosomal L5P family protein: ChIP-seq (seedling)
- AT3G58760, Integrin-linked protein kinase family: ChIP-seq (seedling)
- AT3G59040, Tetratricopeptide repeat (TPR)-like superfamily protein: ChIP-seq (seedling)
- AT3G59130, Cysteine/Histidine-rich C1 domain family protein: ChIP-seq (seedling)
- AT3G59190, F-box/RNI-like superfamily protein: ChIP-seq (seedling)
- AT3G59780, Rhodanese/Cell cycle control phosphatase superfamily protein: ChIP-seq (seedling)
- AT3G59840, allyl alcohol dehydrogenase-like protein: ChIP-seq (seedling)
- AT3G59870, uncharacterized protein: ChIP-seq (seedling)
- AT3G59910, Ankyrin repeat family protein: ChIP-seq (seedling)
- AT3G59950, Peptidase family C54 protein: ChIP-seq (seedling)
- AT3G60050, Pentatricopeptide repeat (PPR) superfamily protein: ChIP-seq (seedling)
- ATG8G (AT3G60640), Ubiquitin-like superfamily protein: ChIP-seq (seedling)
- FLA10 (AT3G60900), FASCICLIN-like arabinogalactan-protein 10: ChIP-seq (seedling)
- AT3G60910, S-adenosyl-L-methionine-dependent methyltransferases superfamily protein: ChIP-seq (seedling)
- AT3G61010, Ferritin/ribonucleotide reductase-like family protein: ChIP-seq (seedling)
- AT3G61300, C2 calcium/lipid-binding plant phosphoribosyltransferase family protein: ChIP-seq (seedling)
- AT3G61410, U-box kinase family protein: ChIP-seq (seedling)
- SYP73 (AT3G61450), syntaxin of plants 73: ChIP-seq (seedling)
- AT3G61520, Pentatricopeptide repeat (PPR) superfamily protein: ChIP-seq (seedling)
- AT3G61870, plant/protein: ChIP-seq (seedling)
- MIR166b (AT3G61897), ncRNA: ChIP-seq (seedling)
- AT3G62000, S-adenosyl-L-methionine-dependent methyltransferases superfamily protein: ChIP-seq (seedling)
- AT3G62220, Protein kinase superfamily protein: ChIP-seq (seedling)
- DAF1 (AT3G62230), F-box family protein: ChIP-seq (seedling)
- UBQ5 (AT3G62250), ubiquitin 5: ChIP-seq (seedling)
- AT3G62280, GDSL-like Lipase/Acylhydrolase superfamily protein: ChIP-seq (seedling)
- ARFA1E (AT3G62290), ADP-ribosylation factor A1E: ChIP-seq (seedling)
- AT3G62470, Pentatricopeptide repeat (PPR) superfamily protein: ChIP-seq (seedling)
- AT3G62630, stress response NST1-like protein (DUF1645): ChIP-seq (seedling)
- AT3G62810, complex 1 family protein / LVR family protein: ChIP-seq (seedling)
- MBD4 (AT3G63030), methyl-CPG-binding domain 4: ChIP-seq (seedling)
- AT3G63052, uncharacterized protein: ChIP-seq (seedling)
- AT3G63270, nuclease: ChIP-seq (seedling)
- NEK4 (AT3G63280), NIMA-related kinase 4: ChIP-seq (seedling)
- BIL4 (AT3G63310), Bax inhibitor-1 family protein: ChIP-seq (seedling)
- TTA2 (AT3G63500), fibronectin type III domain protein (DUF1423): ChIP-seq (seedling)
- CRCK2 (AT4G00330), calmodulin-binding receptor-like cytoplasmic kinase 2: ChIP-seq (seedling)
- GPAT8 (AT4G00400), glycerol-3-phosphate acyltransferase 8: ChIP-seq (seedling)
- AT4G00585, uncharacterized protein: ChIP-seq (seedling)
- LIF2 (AT4G00830), RNA-binding (RRM/RBD/RNP motifs) family protein: ChIP-seq (seedling)
- AT4G00895, ATPase, F1 complex, OSCP/delta subunit protein: ChIP-seq (seedling)
- AT4G00975, ncRNA: ChIP-seq (seedling)
- AT4G01110, late embryogenesis abundant hydroxyproline-rich glycoprotein family protein: ChIP-seq (seedling)
- AT4G01740, Cysteine/Histidine-rich C1 domain family protein: ChIP-seq (seedling)
- AT4G01760, Cysteine/Histidine-rich C1 domain family protein: ChIP-seq (seedling)
- AGY1 (AT4G01800), Albino or Glassy Yellow 1: ChIP-seq (seedling)
- AT4G01897, dihydroorotate dehydrogenase: ChIP-seq (seedling)
- SWN (AT4G02020), SET domain-containing protein: ChIP-seq (seedling)
- AT4G02030, Vps51/Vps67 family (components of vesicular transport) protein: ChIP-seq (seedling)
- GATL6 (AT4G02130), galacturonosyltransferase 6: ChIP-seq (seedling)
- AT4G02400, U3 ribonucleoprotein (Utp) family protein: ChIP-seq (seedling)
- PSAD-1 (AT4G02770), photosystem I subunit D-1: ChIP-seq (seedling)
- AOP1 (AT4G03070), 2-oxoglutarate (2OG) and Fe(II)-dependent oxygenase superfamily protein: ChIP-seq (seedling)
- AT4G03100, Rho GTPase activating protein with PAK-box/P21-Rho-binding domain-containing protein: ChIP-seq (seedling)
- PUX4 (AT4G04210), plant UBX domain containing protein 4: ChIP-seq (seedling)
- AT4G04670, Met-10+ like family protein / kelch repeat-containing protein: ChIP-seq (seedling)
- FUR1 (AT4G05120), Major facilitator superfamily protein: ChIP-seq (seedling)
- AT4G05350, RING/U-box superfamily protein: ChIP-seq (seedling)
- PCN (AT4G07410), Transducin family protein / WD-40 repeat family protein: ChIP-seq (seedling)
- FBH2 (AT4G09180), basic helix-loop-helix (bHLH) DNA-binding superfamily protein: ChIP-seq (seedling)
- AT4G09520, Cofactor-independent phosphoglycerate mutase: ChIP-seq (seedling)
- AT4G09580, SNARE associated Golgi protein family: ChIP-seq (seedling)
- AT4G10270, Wound-responsive family protein: ChIP-seq (seedling)
- AT4G10370, Cysteine/Histidine-rich C1 domain family protein: ChIP-seq (seedling)
- AT4G10950, SGNH hydrolase-type esterase superfamily protein: ChIP-seq (seedling)
- AT4G11000, Ankyrin repeat family protein: ChIP-seq (seedling)
- TBL23 (AT4G11090), TRICHOME BIREFRINGENCE-LIKE 23: ChIP-seq (seedling)
- AT4G11190, Disease resistance-responsive (dirigent-like protein) family protein: ChIP-seq (seedling)
- ACS6 (AT4G11280), 1-aminocyclopropane-1-carboxylic acid (acc) synthase 6: ChIP-seq (seedling)
- AT4G11350, transferring glycosyl group transferase (DUF604): ChIP-seq (seedling)
- AT4G11670, DNA topoisomerase 4 subunit B (DUF810): ChIP-seq (seedling)
- WRKY19 (AT4G12020), protein kinase family protein: ChIP-seq (seedling)
- CYP706A7 (AT4G12330), cytochrome P450, family 706, subfamily A, polypeptide 7: ChIP-seq (seedling)
- ORC1B (AT4G12620), origin of replication complex 1B: ChIP-seq (seedling)
- AT4G12640, RNA recognition motif (RRM)-containing protein: ChIP-seq (seedling)
- FLA2 (AT4G12730), FASCICLIN-like arabinogalactan 2: ChIP-seq (seedling)
- AT4G12735, uncharacterized protein: ChIP-seq (seedling)
- AT4G12750, Homeodomain-like transcriptional regulator: ChIP-seq (seedling)
- AT4G13010, Oxidoreductase, zinc-binding dehydrogenase family protein: ChIP-seq (seedling)
- MHK (AT4G13020), Protein kinase superfamily protein: ChIP-seq (seedling)
- AT4G14000, Putative methyltransferase family protein: ChIP-seq (seedling)
- RHF1A (AT4G14220), RING-H2 group F1A: ChIP-seq (seedling)
- AT4G14230, CBS domain protein with a domain protein (DUF21): ChIP-seq (seedling)
- AT4G14310, Transducin/WD40 repeat-like superfamily protein: ChIP-seq (seedling)
- AT4G14342, Splicing factor 3B subunit 5/RDS3 complex subunit 10: ChIP-seq (seedling)
- PPD1 (AT4G14713), TIFY domain/Divergent CCT motif family protein: ChIP-seq (seedling)
- AO1 (AT4G14940), amine oxidase 1: ChIP-seq (seedling)
- AT4G14980, Cysteine/Histidine-rich C1 domain family protein: ChIP-seq (seedling)
- CCT2 (AT4G15130), phosphorylcholine cytidylyltransferase2: ChIP-seq (seedling)
- BAM5 (AT4G15210), beta-amylase 5: ChIP-seq (seedling)
- AT4G15240, glycosyltransferase (DUF604): ChIP-seq (seedling)
- AT4G15810, P-loop containing nucleoside triphosphate hydrolases superfamily protein: ChIP-seq (seedling)
- AT4G15820, ABC subfamily C protein: ChIP-seq (seedling)
- AT4G16450, NADH-ubiquinone oxidoreductase: ChIP-seq (seedling)
- CLPR4 (AT4G17040), CLP protease R subunit 4: ChIP-seq (seedling)
- AT4G17470, alpha/beta-Hydrolases superfamily protein: ChIP-seq (seedling)
- AT4G17560, Ribosomal protein L19 family protein: ChIP-seq (seedling)
- AT4G17960, phospholipid hydroperoxide glutathione peroxidase: ChIP-seq (seedling)
- AT4G18205, Nucleotide-sugar transporter family protein: ChIP-seq (seedling)
- RABA1e (AT4G18430), RAB GTPase homolog A1E: ChIP-seq (seedling)
- AT4G18460, D-Tyr-tRNA(Tyr) deacylase family protein: ChIP-seq (seedling)
- AT4G18465, RNA helicase family protein: ChIP-seq (seedling)
- AT4G18520, Pentatricopeptide repeat (PPR) superfamily protein: ChIP-seq (seedling)
- WAVE5 (AT4G18600), SCAR family protein: ChIP-seq (seedling)
- AT4G19010, AMP-dependent synthetase and ligase family protein: ChIP-seq (seedling)
- CMT2 (AT4G19020), chromomethylase 2: ChIP-seq (seedling)
- ERD3 (AT4G19120), S-adenosyl-L-methionine-dependent methyltransferases superfamily protein: ChIP-seq (seedling)
- AT4G19140, exopolysaccharide production negative regulator: ChIP-seq (seedling)
- CYP707A1 (AT4G19230), cytochrome P450, family 707, subfamily A, polypeptide 1: ChIP-seq (seedling)
- AT4G19985, Acyl-CoA N-acyltransferases (NAT) superfamily protein: ChIP-seq (seedling)

Regulon: ZAT6 regulon
Regulator gene: AT5G04340, 6
